Organism: Vibrio parahaemolyticus serotype O3:K6 (strain RIMD 2210633)

Sub-pathway: L-glutamate 5-semialdehyde from L-glutamate
Step 1 of 2: Glutamate 5-kinase, gene proB (VP0676), UniProt Q87RV0, EC 2.7.2.11
  L-glutamate + ATP = L-glutamyl 5-phosphate + ADP [RHEA:14877]
  Location: Cytoplasm
  Evidence for the pathway: by sequence model
Step 2 of 2: Gamma-glutamyl phosphate reductase, gene proA (VP0677), UniProt Q87RU9, EC 1.2.1.41
  L-glutamate 5-semialdehyde + phosphate + NADP(+) = L-glutamyl 5-phosphate + NADPH + H(+) [RHEA:19541]
  Location: Cytoplasm
  Evidence for the pathway: by sequence model

Pathway: L-proline biosynthesis (amino-acid biosynthesis) in Vibrio parahaemolyticus serotype O3:K6 (strain RIMD 2210633).
